Caption: Biosynthetic pathway of hassallidin. (A) Organization of the has gene cluster in Anabaena sp. SYKE748A showing the location of the deletion in the has gene cluster of Anabaena sp. 90. (B) Proposed biosynthetic pathway of hassallidins and predicted domain structure of HasV1–2, HasN1–2, HasO1–3, and HasY1–2. Stereochemistries of Thr-2, 3, and 4 are putative. A, adenylation domain; C, condensation domain; Dhfa, C14 to C18 dihydroxy fatty acid; E, epimerisation domain; M, methylation domain; T, thiolation domain; Te, thioesterase domain.
Paper: Hassallidins, antifungal glycolipopeptides, are widespread among cyanobacteria and are the end-product of a nonribosomal pathway. Johanna Vestola, et al. Proc Natl Acad Sci U S A. 2014 May 6;111(18):E1909-E1917. PMC4020101, F1
Pathway figure: Biosynthetic pathway of hassallidin
